Organism: Homo sapiens

Complexes listed under this subunit:
[this subunit] x4 [PDB; PDB:2pd6]
Mitochondrial 3-oxoacyl-[acyl-carrier-protein] reductase: CBR4 x2, [this subunit] x2 [ComplexPortal, PDB, hu.MAP2, hu.MAP3; PMID 25203508, 14755292, 19571038; PDB:4cql, PDB:4cqm]

Subunit: HSD17B8